Ortholog: toxin HigB-1
KEGG ortholog K07334
Symbol: higB-1

Functional classification
KEGG Orthology (KO) > Brite Hierarchies > Protein families: signaling and cellular processes > Prokaryotic defense system
Prokaryotic defense system > Toxin-antitoxin system (TA system) > Type II TA system > HigB-HigA

Genes in model organisms
Synechocystis sp. PCC 6803: ssr5020

Cross-references
COG: COG3549

References
Christensen-Dalsgaard M and Gerdes K. Two higBA loci in the Vibrio cholerae superintegron encode mRNA cleaving enzymes and can stabilize plasmids. Mol Microbiol 62:397-411 (2006) doi:10.1111/j.1365-2958.2006.05385.x
